(6E)-8-Hydroxygeranial
KEGG compound C20222

Properties
- Formula: C10H16O2
- Exact mass: 168.1150
- Mol weight: 168.23

Reactions
- (6E)-8-Hydroxygeraniol + NADP+ <=> (6E)-8-Hydroxygeranial + NADPH + H+ (R09926, EC 1.1.1.324)
- (6E)-8-Hydroxygeranial + NADP+ <=> (6E)-8-Oxogeranial + NADPH + H+ (R09927, EC 1.1.1.324)

Classification
- Lipids > PR  Prenol lipids > PR01 Isoprenoids > PR0102 C10 isoprenoids (monoterpenes) > PR010201 Acyclic monoterpenoids

Cross-references
- PubChem: 163311965
